14-3-3 protein gamma/eta
KEGG ortholog K16198
Symbol: YWHAG_H

[Pathways]
  Cell cycle (map04110)
  Oocyte meiosis (map04114)
  PI3K-Akt signaling pathway (map04151)
  Hippo signaling pathway (map04390)
  Cadherin signaling (map04519)
  Hepatitis C (map05160)
  Viral carcinogenesis (map05203)

[Diseases]
  Early infantile epileptic encephalopathy (H00606)

[Functional classification]
  KEGG Orthology (KO) > Brite Hierarchies > Protein families: metabolism > Protein phosphatases and associated proteins
  KEGG Orthology (KO) > Brite Hierarchies > Protein families: genetic information processing > DNA repair and recombination proteins
  KEGG Orthology (KO) > Brite Hierarchies > Protein families: signaling and cellular processes > Exosome
  Protein phosphatases and associated proteins > Protein serine/threonine phosphatases > Phosphoprotein phosphatases (PPPs) > Protein phosphatase-1 > PP1-interacting proteins (PIPs)
  DNA repair and recombination proteins > Eukaryotic type > Check point factors > Other check point factors
  Exosome > Exosomal proteins > Proteins found in most exosomes

[Genes in model organisms]
  Homo sapiens (human): YWHAG, YWHAH
  Mus musculus (house mouse): Ywhag, Ywhah
  Rattus norvegicus (rat): Ywhah, Ywhag
  Danio rerio (zebrafish): ywhag1, ywhah, ywhag2

[Cross-references]
  TC: 8.A.98.1

[References]
  Autieri MV and Carbone CJ. 14-3-3Gamma interacts with and is phosphorylated by multiple protein kinase C isoforms in PDGF-stimulated human vascular smooth muscle cells. DNA Cell Biol 18:555-64 (1999) doi:10.1089/104454999315105
  Jin Y et al. 14-3-3gamma binds to MDMX that is phosphorylated by UV-activated Chk1, resulting in p53 activation. EMBO J 25:1207-18 (2006) doi:10.1038/sj.emboj.7601010
  Sato S et al. Regulation of kinase activity of 3-phosphoinositide-dependent protein kinase-1 by binding to 14-3-3. J Biol Chem 277:39360-7 (2002) doi:10.1074/jbc.M205141200
